Ferrocytochrome b
KEGG compound C06259

Reactions
- Nitrate + 2 Ferrocytochrome b <=> Nitrite + H2O + 2 Ferricytochrome b (R00792, EC 1.9.6.1)

Cross-references
- PubChem: 8498
- ChEBI: 5034
